Reaction: O-Citrylserine <=> N-Citryl-ethanolamine + CO2
KEGG reaction R13577

Equation:
O-Citrylserine <=> N-Citryl-ethanolamine + CO2

Orthologs:
  putative citryl serine decarboxylase (acsE, pvsE, K28705)
